Category: Regulation of Apoptosis
Organism: Homo sapiens
Source: Wang, function

Members (8):
- BCL10, BCL2L13, BCL2L14, BMF, HRK, MCL1, PPP1R13B, TMBIM6